Col13a1 (MGI:MGI:1277201)
Organism: Mus musculus
Type: Gene Ontology causal activity model

Other statements:
- Col13a1 (located in cell-cell junction (part of cardiac muscle cell)) [direct assay: PMID 11470398]